HEYL (Homo sapiens): relations recorded in Comparative Toxicogenomics Database
Gene-to-gene relations here were derived automatically, often by joining two papers through a shared chemical. They need not mean that one gene acts on the other.

HEYL has its expression controlled by NOG [PMID 27188386].
HEYL is affected by BKM120 [PMID 36139627]; CGP 52608 [PMID 28238834]; benzo[a]pyrene [PMID 27901495]; bis(2-ethylhexyl) phthalate [PMID 31163220]; bisphenol A [PMID 25181051, 27685785, 31601247, 34947998]; cadmium atom [PMID 35301059]; cisplatin [PMID 27392435]; diazinon [PMID 22964155]; dorsomorphin [PMID 27188386]; doxorubicin [PMID 29803840]; ethylparaben [PMID 37690743]; hydrogen peroxide [PMID 20044591]; methylmercury chloride [PMID 28001369, 29104120]; phenylmercury acetate [PMID 27188386]; sotorasib [PMID 36139627]; trametinib [PMID 36139627]; trichostatin A [PMID 28542535]; triclosan [PMID 30510588]; valproic acid [PMID 23179753]; vorinostat [PMID 27188386].
HEYL is in a complex with RORA.